Organism: Homo sapiens
Source: CellChatDB, pathway

Members (38):
ACKR1, ACKR2, ACKR4, CCL1, CCL11, CCL13, CCL14, CCL15, CCL16, CCL17, CCL18, CCL19, CCL2, CCL20, CCL21, CCL22, CCL23, CCL24, CCL25, CCL26, CCL27, CCL28, CCL3, CCL3L1, CCL4, CCL5, CCL7, CCL8, CCR1, CCR10, CCR2, CCR3, CCR4, CCR5, CCR6, CCR7, CCR8, CCR9

Category: CCL